phaseollin biosynthesis (MetaCyc pathway; reactions matched in BKMS-react)

- no enzyme assigned: (6aR,11aR)-3,9-dihydroxypterocarpan + prenyl diphosphate = (-)-phaseollidin + diphosphate
   note: natural substrates
   ids: MetaCyc RXN-5111
- no enzyme assigned: H+ + (-)-phaseollidin + NADPH + dioxygen = (-)-phaseollin + NADP+ + H2O
   note: natural substrates
   ids: MetaCyc RXN-5112
Gene names in square brackets are Swiss-Prot proteins with that EC number.